Salidroside and Src-associated signaling pathways and HSP70 expression
Salidroside inhibits the proliferation and migration of gastric cancer cells via suppression of Src-associated signaling pathway activation and heat shock protein 70 expression. Zhilin Qi, et al. Mol Med Rep. 2018 Jul;18(1):147-156. PMC6059663, F7

Schematic diagram illustrating the signaling pathways involved in the inhibitory effect of salidroside on biological function, via Src-associated signaling pathways and HSP70 expression. SAL, salidroside; ROS, reactive oxygen species; Src, proto-oncogene tyrosine-protein kinase Src; HSP70, heat shock protein 70; Akt, protein kinase B; STAT3, signal transducer and activator of transcription 3; ERK, mitogen-activated protein kinase 1; FAK, focal adhesion kinase 1; EMT, epithelial-mesenchymal transition; MMP, matrix metalloproteinase.

Candidate Mus musculus genes, from OCR of the figure and alias matching: sal, Src, Stat3
